Two mechanisms of phase II xenobiotic-metabolizing enzyme induction by phase II inducers
Dietary chemoprevention strategies for induction of phase II xenobiotic-metabolizing enzymes in lung carcinogenesis: A review. Xiang-Lin Tan, et al. Lung Cancer. ;65(2):129-137. PMC3730487, F2

The two mechanisms of phase II xenobiotic-metabolizing enzyme induction by phase II inducers. In the AhR–XRE signaling pathway, chemopreventive inducers bind to the AhR and facilitate the dissociation of HSP90 from this complex and the transloction of the receptor and ligand into the nucleus. Once translocated, AhR complexes with the transcription factor Arnt, binds to XRE and enhances trans cription of both phase I and phase II genes at the same time it induces Nrf2 expression. In the Nrf2–ARE signaling pathway, chemopreventive inducers are thought to modify the cystein-rich sensor protein Keap1, in such a way that it releases the transcription factor Nrf2, which is then free to translocate into the nucleus. Additionally, Nrf1 is translocated from the endoplasmic reticulum (ER) to the nucleus in response to ER stress, through the functional contribution of Nrf1 to the ER stress response has not been well described. Finally, Nrf1 and/or Nrf2 heterodimerize with Maf and other transcription factors and bind as a complex to the ARE, leading to enhanced expression of phase II genes.

Candidate Homo sapiens genes, from OCR of the figure and alias matching: AHR, NRF1, MAF
